MNXR207089: reaction in the MetaNetX namespace

Reaction: Xyl-L-Ser (protein) (MNXM1564120) [side 1] = Xyl-L-Ser (protein) (MNXM1564120) [side 2]
Mass and charge balanced. Transport between compartments.

The same reaction in each source database:
- VMH XSERtg: Xyl-L-Ser (protein) [endoplasmic reticulum] => Xyl-L-Ser (protein) [Golgi]
